MNXR160744: reaction in the MetaNetX namespace

Reaction: Isobutanoylphosphate (MNXM1093240) + CoA (MNXM727276) = 2-methylpropanoyl-CoA (MNXM1104531) + phosphate (MNXM9)
Not balanced or not checked.
Compounds:
- Isobutanoylphosphate (MNXM1093240; biggM:isobutp)
- CoA (MNXM727276; chebi:57287), C21H32N7O16P3S, charge -4, SMILES CC(C)(COP(=O)([O-])OP(=O)([O-])OC[C@H]1O[C@@H](N2C=NC3=C2N=CN=C3N)[C@H](O)[C@@H]1OP(=O)([O-])[O-])[C@@H](O)C(=O)NCCC(=O)NCCS
- 2-methylpropanoyl-CoA (MNXM1104531; chebi:57338), C25H38N7O17P3S, charge -4, SMILES CC(C)C(=O)SCCNC(=O)CCNC(=O)[C@H](O)C(C)(C)COP(=O)([O-])OP(=O)([O-])OC[C@H]1O[C@@H](N2C=NC3=C2N=CN=C3N)[C@H](O)[C@@H]1OP(=O)([O-])[O-]
- phosphate (MNXM9; chebi:43474), HO4P, charge -2, SMILES [H]OP(=O)([O-])[O-]

The same reaction in each source database:
- BiGG PIBT: Coenzyme A + Isobutanoylphosphate = Phosphate + Isobutyryl-CoA
